Organism: Homo sapiens
Category: Drug Action

## Compounds and other labels in the diagram
Thonzylamine

Pathway: Thonzylamine Drug Metabolism Action Pathway (SMP0144644, PW146312)